Drug group: Sulfobromophthalein
KEGG drug group DG01169

[Class]
  Transporter substrate
  DG02857  SLCO1A2 substrate
  DG02856  SLCO1B1 substrate
  DG02932  SLCO1B3 substrate
  DG02933  SLCO2B1 substrate

[Members]
  D08548  Sulphobromophthalein (BAN)
  D02210  Sulfobromophthalein sodium (JP19)

[Comment]
  ATC code: V04CE02
